Ferroptotic cell death pathway
Natural Products as Inducers of Non-Canonical Cell Death: A Weapon against Cancer. Giulia Greco, et al. Cancers (Basel). 2021 Jan;13(2):304. PMC7830727, F1

Schematic representation of ferroptotic cell death pathway. Glu: Glutamate; GSH: Glutathione; GSSG: Oxidized glutathione; GPX4: Glutathione peroxidase 4; LOH: Lipid alcohols; LOOH: Lipid hydroperoxides; Nrf2: Nuclear factor (erythroid-derived 2)-like 2; Trf1: Transferrin receptor 1; LIP: Labile iron pool; FTH1: Ferritin heavy chain 1; FTL: Ferritin light chain; NCOA4: Nuclear receptor coactivator.

Possible Homo sapiens genes, matched automatically to the figure's text: NCOA4, FTH1, FTL, GPX4
